Predicted human protein complexes, hu.MAP 2.0, confidence level 5 of 5 (1 is the highest)

Complex 03001: ARHGEF26, ABLIM2, AMOTL2, KIF26B, LIN7C, APBA1, EFNB3, LIN7A, PALS1, PALS2, LIN7B, MPP7, CRB3, MPP2, CASK, MPP3, MPDZ, DLG1, PATJ
Complex 03005: NMT2, RNF7, ASB6
Complex 03010: SMARCAD1, CHRAC1, POLE3, BAZ1A
Complex 03014: CYP4F22, ANKRD22, PLA2G4E, SDR16C5, NIBAN2, CHI3L2, TMEM40, CDK15, TYMP
Complex 03024: RHOBTB3, NRG1
Complex 03027: DCAF4L2, RNF215, KCNC1, KCNC3, KCNC4, CLUH
Complex 03028: CASP12, PI4KB, CASP1, PLCL2, RDM1
Complex 03030: CYP2J2, MINDY2, PTRH2
Complex 03031: ZFP37, WDR46
Complex 03039: TMEM171, CHPT1, DAGLB
Complex 03042: NEUROD1, TWIST2, FERD3L, TCF24, TCF12, MESP2, TCF3, TCF4, MYF6, MYOG, ID2, ID4, ID1, ID3
Complex 03044: CTNNAL1, PAPOLG, USP5, CZIB
Complex 03045: SFSWAP, RBM17, RBM10, CHERP, RBM5
Complex 03059: KIFAP3, KIF3B, KIF3A, KIF3C, LYG1
Complex 03064: TGIF2LX, TGIF2LY, SOST, OGFR, LRP6
Complex 03065: FAM199X, STXBP4, CIBAR1, ZNF131, MBIP, MRM3, DR1
Complex 03068: SNRPF, TGS1, SNRPGP15
Complex 03070: GPC6, GPC4
Complex 03074: METAP1D, LRRC56, RANGRF
Complex 03076: NFKBIE, NFKBID, NFKBIB, NFKBIA, NFKB1, NFKB2, RELB, RELA, REL
Complex 03078: DNAAF11, PHLPP2
Complex 03081: HSD17B12, SLC25A3, SLC25A4, SLC25A5, SLC25A6, TMEM109, NDUFB10, SLC25A1, ATAD3B, ATAD3A, PGRMC1, UQCRC2, MTCH2, VDAC1, CISD2, VDAC3, CISD1, VDAC2, RER1, RIC3, SSR4, SSR2, PHB1, DPM1, TSPO, PHB2, SCD
Complex 03082: GRPEL2, PHYKPL
Complex 03084: FANCD2, HEATR3, ATXN10, TNPO3, SAAL1, IPO11, VSIG2, TNPO2, THADA, TNPO1, CIP2A, XPO6, XPO5, XPO4, XPO7
Complex 03087: ADCYAP1, RASSF2, RASSF6, KDM3A, STK3, STK4, SAV1
Complex 03094: ENPP7, PLAC1
Complex 03100: LRRTM2, LRRC40, CNPY3, ISLR, OGN, LUM
Complex 03101: DYNLL2, LRFN4, LCA5
Complex 03107: ILKAP, HOXC9, IDE
Complex 03109: ALDOC, ALDOA, PDXP, RAE1
Complex 03113: TMEM109, BCAP31, RER1
Complex 03115: TNFAIP8L2, SLITRK4, MARCO, TRPV5, GCLM, NPTN, GCLC
Complex 03122: PRDX6, TSTD1, UGDH, PCK1, CTSZ
Complex 03124: ABHD11, YBEY
Complex 03126: USP14, HMBS
Complex 03133: PDGFC, CREB3
Complex 03135: TRIM13, ELOVL2
Complex 03136: MARVELD2, SPAG7, STK38, CTBS
Complex 03140: AFAP1, TPX2, EXT2, INVS
Complex 03142: SERPINC1, CAPN11, ATF6B, BTD, TEX15